Pathway: glycine biosynthesis
Organism: Thermosipho africanus (strain TCF52B)

Class: Amino-acid biosynthesis

Sub-pathway: glycine from L-serine
Step 1 of 1: Serine hydroxymethyltransferase, gene glyA (THA_1054), UniProt B7IHE6, EC 2.1.2.1
  (6R)-5,10-methylene-5,6,7,8-tetrahydrofolate + glycine + H2O = (6S)-5,6,7,8-tetrahydrofolate + L-serine [RHEA:15481]
  Cofactors: pyridoxal 5'-phosphate
  Location: Cytoplasm
  Evidence for the pathway: by sequence model
